6-iodo-5-hydroxy-eicosatrienoic acid, delta-lactone
Rattus norvegicus, Comparative Toxicogenomics Database, MeSH C026915

Effects on cell and tissue processes:
- 6-iodo-5-hydroxy-eicosatrienoic acid, delta-lactone inhibits the reaction [[Methimazole affects cAMP metabolic process] which results in increased abundance of Cyclic AMP], in Thyroid Gland (PMID 20036711)
- 6-iodo-5-hydroxy-eicosatrienoic acid, delta-lactone inhibits the reaction [Methimazole results in increased cell population proliferation], in Thyroid Epithelial Cells (PMID 20036711)
